Pde8b (MGI:MGI:2443999)
GO-CAM causal activity model. Organism: Mus musculus.

Annotated activities:
- Pde8b has 3',5'-cyclic-AMP phosphodiesterase activity; occurs in adrenal gland [PMID 21187369]
- Pde8b acts causally upstream of or within behavioral fear response [PMID 22925203]
- Pde8b acts causally upstream of or within negative regulation of steroid hormone biosynthetic process [PMID 21187369]
- Pde8b acts causally upstream of or within visual learning [PMID 22925203]
- Pde8b acts causally upstream of or within neuromuscular process controlling balance [PMID 22925203]
- Pde8b acts causally upstream of or within operant conditioning [PMID 22925203]
Other statements:
- Pde8b has no recorded location [GO_REF:0000015]